# Prl2c5
Organism: Mus musculus
Protein name: Prolactin-2C5

Receptors in cell-cell communication lists:
1. Prlr (Prolactin receptor): listed by CellTalkDB; PMID 28245452